pathway: Insect hormone biosynthesis

ModelSEED model template for microbial. Each reaction is followed by the functional roles that bring it into a model.

NADP + 2-trans,6-trans-Farnesol <=> NADPH + H+ + 2-trans,6-trans-Farnesal (rxn02337; conditional)
  requires: farnesol dehydrogenase (EC 1.1.1.216)
H2O + Farnesyldiphosphate <=> PPi + Farnesol (rxn11530; conditional)
NADPH + O2 + H+ + Methyl farnesoate <=> H2O + NADP + Juvenile hormone III (rxn11534; conditional)
H2O + Juvenile hormone III <=> H+ + Methanol + Juvenile hormone III acid (rxn11535; conditional)
  requires: juvenile-hormone esterase (EC 3.1.1.59)
S-Adenosyl-L-methionine + Juvenile hormone III acid <=> S-Adenosyl-homocysteine + Juvenile hormone III (rxn11537; conditional)
H2O + Juvenile hormone III <=> (10S)-Juvenile hormone III diol (rxn11539; gapfilling)
H2O + (10S)-Juvenile hormone III diol <=> H+ + Methanol + (10S)-Juvenile hormone III acid diol (rxn11536; conditional)
  requires: juvenile-hormone esterase (EC 3.1.1.59)
H2O + Juvenile hormone III acid <=> (10S)-Juvenile hormone III acid diol (rxn11538; gapfilling)
O2 + Ecdysone <=> H2O2 + 3-Dehydroecdysone (rxn01707; conditional)
  requires: ecdysone oxidase (EC 1.1.3.16)
NADH + H+ + 3-Dehydroecdysone <=> NAD + 3-Epiecdysone (rxn11526; gapfilling)
NADH + H+ + 3-Dehydroecdysone <=> NAD + Ecdysone (rxn11527; gapfilling)
ATP + (10S)-Juvenile hormone III diol <=> ADP + H+ + (10S)-Juvenile hormone III diol phosphate (rxn11540; gapfilling)